naringenin glycoside biosynthesis

Source: MetaCyc pathway diagram

Identifier: PWY-5094

Processes:
1. (2S)-naringenin + UDP-α-D-glucose => UDP + H+ + prunin
   catalysed by: flavanone 7-O-glucosyltransferase; flavanone 7-O-glucosyltransferase (inhibited by UDP)
2. prunin + UDP-β-L-rhamnose => UDP + narirutin + H+
   catalysed by: flavanone 7-O-glucoside-6"-O-rhamnosyltransferase
3. prunin + UDP-β-L-rhamnose => H+ + UDP + naringin
   catalysed by: 1,2 rhamnosyltransferase (inhibited by UDP)
